Reaction: PMF (MNXM01) [side 1] + adenosine 2'-phosphate (MNXM739538) [side 1] = PMF (MNXM01) [side 2] + adenosine 2'-phosphate (MNXM739538) [side 2]
Mass and charge balanced. Transport between compartments.
Compounds:
- PMF (MNXM01; mnx:PMF), H, charge 1, SMILES [H+]
- adenosine 2'-phosphate (MNXM739538; chebi:77740), C10H12N5O7P, charge -2, SMILES NC1=C2N=CN([C@@H]3O[C@H](CO)[C@@H](O)[C@H]3OP(=O)([O-])[O-])C2=NC=N1

The same reaction in each source database:
- ModelSEED: H+ [outside] + AMP 2'-phosphate [outside] = H+ [inside] + AMP 2'-phosphate [inside]

Names: Adenosine- 2'-Monophosphate transport in via proton symport

Source identifiers: ModelSEED rxn05721
MetaNetX MNXR135007
